Map4k5: innate immunity interactions
Curated in InnateDB. Organism: Mus musculus.

- Complex of 3 interactors (physical association). anti tag coimmunoprecipitation, epithelial cell, kidney, PMID 10490605
- Map4k5 physically interacts with Traf2 (physical interaction). coimmunoprecipitation, epithelial cell, kidney, PMID 10490605